Parageobacillus thermoglucosidasius NCIMB 11955 genome-scale model (BioModels BIOMD0000001084): 00860 - Porphyrin and chlorophyll metabolism
Organism: Parageobacillus thermoglucosidasius
49 reactions and 46 genes.

reaction | equation | compartment | EC | gene rule | PMID
Fe2+:oxygen oxidoreductase | 4 Fe2+ + Oxygen + 4 H+ → 2 H2O + 4 Fe3+ | cytosol | 1.16.3.1 | RTMO03707 | -
succinyl-CoA:glycine C-succinyltransferase (decarboxylating) | Succinyl-CoA + Glycine + H+ → CoA + CO2 + 5-Aminolevulinate | cytosol | 2.3.1.37 | RTMO01321 | -
5-aminolevulinate hydro-lyase (adding 5-aminolevulinate and cyclizing | 2 5-Aminolevulinate → 2 H2O + Porphobilinogen + H+ | cytosol | 4.2.1.24 | RTMO03022 | -
porphobilinogen ammonia-lyase (polymerizing) | H2O + 4 Porphobilinogen → 4 Ammonium + Hydroxymethylbilane | cytosol | 2.5.1.61, 4.3.1.8 | RTMO03024 | -
Hydroxymethylbilane hydro-lyase(cyclizing) | Hydroxymethylbilane → H2O + Uroporphyrinogen | cytosol | 4.2.1.75 | RTMO01796 or RTMO03023 | -
S-adenosyl-L-methionine:uroporphyrin-III C-methyltransferase | 2 S-Adenosyl-L-methionine + Uroporphyrinogen → 2 S-Adenosyl-L-homocysteine + Precorrin + 2 H+ | cytosol | 2.1.1.107 | RTMO02148 or RTMO00595 or RTMO02950 | -
S-adenosyl-L-methionine:precorrin-4 C20-methyltransferase | S-Adenosyl-L-methionine + Precorrin + 7 H+ → Precorrin 3A + S-Adenosyl-L-homocysteine | cytosol | 2.1.1.130 | RTMO02154 | -
cobalt-factor III methyltransferase | Precorrin 3A + S-Adenosyl-L-methionine → Precorrin 4 + S-Adenosyl-L-homocysteine + H+ | cytosol | 2.1.1.272 | RTMO06177 | -
S-adenosyl-L-methionine:precorrin-4 C11 methyltransferase | Precorrin 4 + S-Adenosyl-L-methionine → Precorrin 5 + S-Adenosyl-L-homocysteine + H+ | cytosol | 2.1.1.133 | RTMO02153 | -
sirohydrochlorin cobaltochelatase | Precorrin 5 + Cobalt ⇌ 2 H+ + Cobalt-precorrin 5 | cytosol | 4.99.1.3 | RTMO06178 | -
cobalt-precorrin 5A acylhydrolase | H2O + Cobalt-precorrin 5 → Acetaldehyde + Cobalt-precorrin 5B | cytosol | 3.7.1.12 | CbiG [RTMO06179] | -
cobalt-precorrin-6A synthase | S-Adenosyl-L-methionine + Cobalt-precorrin 5B → S-Adenosyl-L-homocysteine + Cobalt-precorrin 6A | cytosol | 2.1.1.195 | CbiD [RTMO06180] | -
precorrin-6x reductase | NADH + H+ + Cobalt-precorrin 6A → NAD+ + Cobalt-precorrin 6B | cytosol | 1.3.1.106 | CbiJ [RTMO06181] | -
precorrin-6 methyltransferase | 2 S-Adenosyl-L-methionine + Cobalt-precorrin 6B → CO2 + 2 S-Adenosyl-L-homocysteine + 2 H+ + Cobalt-precorrin-8 | cytosol | 2.1.1.132 | CobL [RTMO06182] | -
precorrin-8 11,12-methylmutase | Cobalt-precorrin-8 → Cobyrinate | cytosol | 5.4.99.60 | CbiC [RTMO06183] | -
cobyrinate a,c-diamide synthase | 2 H2O + 2 ATP + 2 L-Glutamine + Cobyrinate → Cob(II)yrinate-a,c-diamide + 2 L-Glutamate + 4 H+ + 2 ADP + 2 Orthophosphate | cytosol | 6.3.5.11 | CbiA [RTMO06184] | -
cob(II)yrinic acid-a,c-diamide:FMN oxidoreductase | 2 Cob(II)yrinate-a,c-diamide + flavin → 2 Cob(I)yrinate a,c diamide + FMN + 2 H+ | cytosol | 1.16.8.1 | RTMO12345 | -
ATP:cob(I)yrinic acid-a,c-diamide Cobeta-adenosyltransferase | Cob(I)yrinate a,c diamide + ATP + H+ → Adenosyl cobyrinate a,c diamide + Triphosphate | cytosol | 2.5.1.17 | RTMO02147 | -
adenosylcobyric acid synthase (glutamine-hydrolysing) | 4 H2O + Adenosyl cobyrinate a,c diamide + 4 ATP + 4 L-Glutamine → Adenosyl cobyrinate hexaamide + 4 L-Glutamate + 8 H+ + 4 ADP + 4 Orthophosphate | cytosol | 6.3.5.10 | RTMO02150 | -
adenosylcobyric acid:(R)-1-aminopropan-2-yl phosphate ligase | D-1-Aminopropan-2-ol O-phosphate; + Adenosyl cobyrinate hexaamide + ATP → Adenosyl cobinamide phosphate + H+ + ADP + Orthophosphate | cytosol | 6.3.1.10 | RTMO01033 | -
Adenosyl cobinamide phosphate guanyltransferase | Adenosyl cobinamide phosphate + GTP → Adenosine-GDP-cobinamide + Pyrophosphate + 2 H+ | cytosol | 2.7.7.62 | RTMO01031 | -
Adenosylcobalamin 5-phosphate synthase | Adenosine-GDP-cobinamide + alpha-Ribazole → Cobamide coenzyme + GMP | cytosol | 2.7.8.26 | RTMO01030 | -
adenosylcobyric acid:(R)-1-aminopropan-2-ol ligase (ADP-forming) | (R)-1-Aminopropan-2-ol + Adenosyl cobyrinate hexaamide + ATP → Adenosyl cobinamide + H+ + ADP + Orthophosphate | cytosol | 6.3.1.10 | RTMO01033 | -
Adenosyl cobinamide kinase | Adenosyl cobinamide + ATP + H+ → Adenosyl cobinamide phosphate + ADP | cytosol | 2.7.1.156 | RTMO01031 | -
adenosylcobinamide kinase | Adenosyl cobinamide + GTP + H+ → Adenosyl cobinamide phosphate + GDP | cytosol | 2.7.1.156 | RTMO01031 | -
L-glutamate:tRNA(Glu) ligase (AMP-forming) | ATP + L-Glutamate + TRNA (Glu) → L-Glutamyl-tRNA(Glu) + Pyrophosphate + AMP | cytosol | 6.1.1.-, 6.1.1.17, 6.1.1.24 | RTMO04865 | -
L-glutamate-semialdehyde: NADP+ oxidoreductase(L-glutamyl-tRNA(Glu)-forming) | L-Glutamyl-tRNA(Glu) + NADPH + H+ → NADP+ + (S)-4-Amino-5-oxopentanoate + TRNA (Glu) | cytosol | 1.2.1.70 | RTMO03026 | -
(S)-4-Amino-5-oxopentanoate 4,5-aminomutase | (S)-4-Amino-5-oxopentanoate ⇌ 5-Aminolevulinate | cytosol | 5.4.3.8 | RTMO03021 or RTMO00695 | -
Sirohydrochlorin dehydrogenase (NAD) | NAD+ + Precorrin → NADH + Sirohydrochlorin | cytosol | 1.3.1.76 | RTMO06176 | -
Sirohydrochlorin ferrochelatase | Fe2+ + Sirohydrochlorin → 3 H+ + Siroheme | cytosol | 4.99.1.4 | RTMO06175 | -
Uroporphyrinogen-III carboxy-lyase | Uroporphyrinogen + 4 H+ → 4 CO2 + Coproporphyrinogen | cytosol | 4.1.1.37 | RTMO03677 | -
coproporphyrinogen-III:S-adenosyl-L-methionine oxidoreductase(decarboxylating) | 2 S-Adenosyl-L-methionine + Coproporphyrinogen → 2 5'-Deoxyadenosine + 2 CO2 + Protoporphyrinogen + 2 L-Methionine | cytosol | 1.3.98.3, 1.3.99.22 | RTMO04716 or RTMO04899 | -
protoporphyrinogen-IX:oxygen oxidoreductase | Protoporphyrinogen + 3 Oxygen → 3 H2O2 + Protoporphyrin | cytosol | 1.3.3.4 | RTMO04697 | -
protoheme ferro-lyase (protoporphyrin-forming) | Fe2+ + Protoporphyrin ⇌ Heme (pheme_c) + 2 H+ | cytosol | 4.99.1.1 | RTMO04698 | -
protoheme IX farnesyltransferase | H2O + Heme (pheme_c) + trans,trans-Farnesyl → Pyrophosphate + Heme (hemeO_c) + H+ | cytosol | 2.5.1.- | RTMO00417 or RTMO00808 | -
S-adenosyl-L-methionine:uroporphyrinogen-III C-methyltransferase | S-Adenosyl-L-methionine + Uroporphyrinogen + 7 H+ → Precorrin 1 + S-Adenosyl-L-homocysteine | cytosol | 2.1.1.107 | RTMO02148 or RTMO00595 or RTMO02950 | -
S-adenosyl-L-methionine:precorrin-1 C-methyltransferase | Precorrin 1 + S-Adenosyl-L-methionine → S-Adenosyl-L-homocysteine + Precorrin + 9 H+ | cytosol | 2.1.1.107 | RTMO02148 or RTMO00595 or RTMO02950 | -
Hydroxymethylbilane breakdown (spontaneous) | Hydroxymethylbilane → H2O + Uroporphyrinogen I | cytosol | - | RTMO12345 | -
Uroporphyrinogen I carboxy-lyase | Uroporphyrinogen I + 8 H+ → Coproporphyrinogen I + 4 CO2 | cytosol | 4.1.1.37 | RTMO03677 | -
Nicotinate-nucleotide:dimethylbenzimidazole phospho-D-ribosyltransferase | Dimethylbenzimidazole + Nicotinate ribonucleotide → N1-(5-Phospho-alpha-D-ribosyl)-5,6-dimethylbenzimidazole + Nicotinate (nac_c) | cytosol | 2.4.2.21 | RTMO02149 | -
Alpha-ribazole 5-phosphate phosphatase | H2O + N1-(5-Phospho-alpha-D-ribosyl)-5,6-dimethylbenzimidazole → alpha-Ribazole + 2 H+ + Orthophosphate | cytosol | 3.1.3.73 | RTMO01029 | -
precorrin-6Y:NADP+ oxidoreductase | Precorrin 6X + NADPH + H+ → Precorrin 6Y + NADP+ | cytosol | 1.3.1.54 | RTMO02158 | -
S-Adenosyl-L-methionine:1-precorrin-6Y C5,15-methyltransferase (C-12-decarboxylating) | Precorrin 6Y + 2 S-Adenosyl-L-methionine → Precorrin 8X + CO2 + 2 S-Adenosyl-L-homocysteine + 2 H+ | cytosol | 2.1.1.132 | RTMO02155 | -
precorrin 8X 11,12-methylmutase | Precorrin 8X → Hydrogenobyrinate | cytosol | 5.4.99.61 | RTMO02157 | -
hydrogenobyrinic acid a,c-diamide synthase (glutamine-hydrolysing) | 2 H2O + Hydrogenobyrinate + 2 ATP + 2 L-Glutamine → Hydrogenobyrinate a,c diamide + 2 L-Glutamate + 4 H+ + 2 ADP + 2 Orthophosphate | cytosol | 6.3.5.9 | RTMO02151 | -
hydrogenobyrinic-acid-a,c-diamide:cobalt cobalt-ligase (ADP-forming) | H2O + Hydrogenobyrinate a,c diamide + Cobalt + ATP → Cob(II)yrinate-a,c-diamide + 2 H+ + ADP + Orthophosphate | cytosol | 6.6.1.2 | RTMO12345 | -
ATP:cobinamide Cobeta-adenosyltransferase | Cobinamide + ATP + H+ → Adenosyl cobinamide + Triphosphate | cytosol | 2.5.1.17 | RTMO02147 | -
L threonine kinase | L-Threonine + ATP → L-Threonine phosphate + ADP | cytosol | 2.7.1.177 | RTMO06047 | -
L-threonine-O-3-phosphate carboxy-lyase | L-Threonine phosphate + H+ → D-1-Aminopropan-2-ol O-phosphate; + CO2 | cytosol | 4.1.1.81 | RTMO01032 | -

Genes: RTMO03022, RTMO03707, RTMO03024, RTMO04698, RTMO01321, RTMO03021, RTMO00695, RTMO01796, RTMO03023, RTMO02148, RTMO00595, RTMO02950, RTMO03677, RTMO04697, RTMO02154, RTMO03026, RTMO02149, RTMO01029, RTMO12345, RTMO02155, RTMO02158, RTMO02157, RTMO02153, RTMO02147, RTMO01031, RTMO01030, RTMO02151, RTMO02150, RTMO04865, RTMO01033, RTMO01032, RTMO04716, RTMO04899, RTMO00417, RTMO00808, RTMO06047, RTMO06175, RTMO06176, RTMO06177, RTMO06178, CbiG, CbiD, CbiJ, CobL, CbiC, CbiA